Reaction: menaquinol-8 [side 1] + dimethyl sulfoxide [side 2] = menaquinone-8 [side 1] + dimethyl sulfide [side 2] + H2O [side 2]
Mass and charge balanced. Transport between compartments.
Compounds:
- menaquinol-8 (MNXM1368770; chebi:61684), C51H74O2, charge 0, SMILES CC(C)=CCC/C(C)=C/CC/C(C)=C/CC/C(C)=C/CC/C(C)=C/CC/C(C)=C/CC/C(C)=C/CC/C(C)=C/CC1=C(C)C(O)=C2C=CC=CC2=C1O
- dimethyl sulfoxide (MNXM745; chebi:28262), C2H6OS, charge 0, SMILES CS(C)=O
- menaquinone-8 (MNXM1370054; chebi:44027), C51H72O2, charge 0, SMILES CC(C)=CCC/C(C)=C/CC/C(C)=C/CC/C(C)=C/CC/C(C)=C/CC/C(C)=C/CC/C(C)=C/CC/C(C)=C/CC1=C(C)C(=O)C2=C(C=CC=C2)C1=O
- dimethyl sulfide (MNXM444; chebi:17437), C2H6S, charge 0, SMILES CSC
- H2O (WATER; mnx:WATER), H2O, charge 0, SMILES [H]O[H]

The same reaction in each source database:
- ModelSEED: DMSO [inside] + Menaquinol 8 [outside] = H2O [inside] + Methyl sulfide [inside] + Menaquinone 8 [outside]
- VMH: Menaquinol 8 [cytosol] + Dimethyl sulfoxide [extracellular] => Water [extracellular] + Menaquinone 8 [cytosol] + Dimethyl sulfide [extracellular]
- VMH: Menaquinol 8 [cytosol] + Dimethyl sulfoxide [periplasm] => Water [periplasm] + Menaquinone 8 [cytosol] + Dimethyl sulfide [periplasm]

Names: Dimethyl sulfoxide reductase (Menaquinol 8) (periplasm); DMSOR1pp; Dimethyl sulfoxide reductase (Menaquinol 8); DMSOR1e

Source identifiers: ModelSEED rxn08355, ModelSEED rxn10129, VMH DMSORmq, VMH DMSORmqpp
MetaNetX MNXR198952
